SB 290157
Mus musculus, Comparative Toxicogenomics Database, MeSH C431907

SB 290157 results in decreased activity of protein:
- C3ar1 (PMID 32898628)

Interactions in context:
- SB 290157 inhibits the reaction [Trichloroethylene results in increased expression of C3AR1 protein] (PMID 24974766)
- SB 290157 inhibits the reaction [aristolochic acid I results in decreased expression of CDH1 protein] (PMID 32898628)
- SB 290157 inhibits the reaction [aristolochic acid I results in increased expression of CDH2 protein] (PMID 32898628)
- SB 290157 inhibits the reaction [Trichloroethylene results in increased expression of IL4 protein] (PMID 24974766)
- SB 290157 inhibits the reaction [aristolochic acid I results in increased secretion of IL6 protein] (PMID 37084829)
- SB 290157 inhibits the reaction [aristolochic acid I results in increased expression of MMP9 mRNA] (PMID 37084829)
- SB 290157 inhibits the reaction [aristolochic acid I results in increased expression of MMP9 protein] (PMID 37084829)
- SB 290157 inhibits the reaction [aristolochic acid I results in increased expression of RELA mRNA] (PMID 37084829)
- SB 290157 inhibits the reaction [aristolochic acid I results in increased expression of RELA protein] (PMID 37084829)
- SB 290157 inhibits the reaction [aristolochic acid I results in increased expression of VIM protein] (PMID 32898628)

Effects on cell and tissue processes:
- SB 290157 inhibits the reaction [aristolochic acid I results in increased positive regulation of cell migration], in Hepatocytes, Cell Line, Tumor (PMID 32898628)
- SB 290157 inhibits the reaction [aristolochic acid I results in increased positive regulation of epithelial to mesenchymal transition], in Hepatocytes, Cell Line, Tumor (PMID 32898628)
